AT1G34500, putative long-chain-alcohol O-fatty-acyltransferase 9 (Arabidopsis thaliana)

Lipid-related gene in the LIPID MAPS Proteome Database (LMP011004). Gene ID 840352. UniProt Q4PT07.

Synonyms: F12K21.19; F12K21_19
Alternate names: putative long-chain-alcohol O-fatty-acyltransferase 9
EC Number: 2.3.1.75
Catalytic Activity: Acyl-CoA + a long-chain alcohol = CoA + a long-chain ester.
Function: Catalyzes the final step in the synthesis of long-chain linear esters (waxes). {ECO:0000250}.
Similarity: Belongs to the wax synthase family. {ECO:0000305}.
Subcellular Location: Membrane {ECO:0000305}; Multi-pass membrane protein {ECO:0000305}.
BioCyc pathways: cuticular wax biosynthesis; wax esters biosynthesis I
GO function: long-chain-alcohol O-fatty-acyltransferase activity (IEA)
GO process: lipid metabolic process (IEA)
GO component: integral component of membrane (IEA)
Domains: Wax synthase